Organism: Mus musculus
Source: miRTarBase
Content: experimentally tested microRNA to target interactions; genes are those of the organism named

Weak evidence from HITS-CLIP聽, PMID 24038734 (1):
- Lhx4 (LIM homeobox protein 4)

microRNA: hsa-miR-3688-5p
